Pathway: protoheme biosynthesis
Organism: Staphylococcus aureus (strain bovine RF122 / ET3-1)

Class: Porphyrin-containing compound metabolism

Member: Coproheme decarboxylase, gene chdC (SAB0537c), UniProt Q2YS77, EC 1.3.98.5
  Fe-coproporphyrin III + 2 H2O2 + 2 H(+) => heme b + 2 CO2 + 4 H2O [RHEA:56516]
  Fe-coproporphyrin III + H2O2 + H(+) => harderoheme III + CO2 + 2 H2O [RHEA:57940]
  harderoheme III + H2O2 + H(+) => heme b + CO2 + 2 H2O [RHEA:57944]
  Cofactors: Fe-coproporphyrin III
  Evidence for the pathway: by sequence model
